Pathway figure: The relationship between zinc finger proteins and hippo pathway in cancers
Paper: Analysis of the role of the Hippo pathway in cancer. Yanyan Han. J Transl Med. 2019;17:116. PMC6454697, Fig. 5
Possible Homo sapiens genes, matched automatically to the figure's text: MZF1, ZEB1, CIZ1

Caption: The relationship between zinc finger proteins and hippo pathway in cancers. MZF1 promote osteosarcomas through stimulation of YAP1 expression. ZFP226 was able to induce apoptosis by activating hippo signaling in human breast adenocarcinoma. Cooperation of ZEB1 and YAP stimulates and increases risk in breast cancer. CIZ1 interacted with the transcriptional factor YAP in hepatocellular carcinoma and enhanced cancer growth
